MNXR132589: trypanothione synthase

Reaction: Enzyme-ATP complex (MNXM163367) + glutathione (MNXM490899) = Enzyme-ATP-Glutathione complex (MNXM163368)
Not balanced or not checked.
Compounds:
- Enzyme-ATP complex (MNXM163367; sabiorkM:29811)
- glutathione (MNXM490899; chebi:57925), C10H16N3O6S, charge -1, SMILES [NH3+][C@@H](CCC(=O)N[C@@H](CS)C(=O)NCC(=O)[O-])C(=O)[O-]
- Enzyme-ATP-Glutathione complex (MNXM163368; sabiorkM:29809)
EC numbers: 6.3.1.9 (trypanothione synthase)

The same reaction in each source database:
- SABIO-RK 14061: Reduced glutathione + Enzyme-ATP complex = Enzyme-ATP-Glutathione complex
